Organism: Homo sapiens

Regulation collected from pathway and interaction resources:
1. Binding partners, no direction known: SH3GL1 [HINT, IntAct; PMID 33961781, 32296183]

Intercellular roles and location: intracellular

Target: PRR5-ARHGAP8
Identifier: B1AHC3